SynGO synapse annotation of Rpl17
Organism: Mus musculus
Type: Gene Ontology causal activity model
Rationale: 14/5/2018 Pim rule: NAS_CPLX_1 rationale: Polyribosomes are present in dendritic spines (PMID:12165474, electron microscopy). RL17 is a generally accepted constituent of the ribosome. No functions of RL17 are known independent from the ribosomal complex. Inference to term 'ribosome (GO:0005840)' part_of 'postsynapse (GO:0098794)' is trivial. C_ref CC: PMID:12165474 (dendritic spine head) P_inf CC: SynGO ID #3144, #605 P_inf CC additional: - Bayes et al.(2012), PMID:23071613, TableS1, prep:psd - Distler et al.(2014), PMID:25211037, Table S1, prep:synapse Complex membership: RL17 protein is a fixed member of the 60S ribosomal subunit complex. - Shown in crystal structure (PMID:28138070, see Fig.1, name: ul22) - GO annotations to 'structural constituent of ribosome' (ISO and IEA). Experimental description: "In-depth protein profiling of the postsynaptic density from mouse hippocampus using data-independent acquisition proteomics."
Gene products: Rpl17

Annotated activities:
1. activity of Rpl17 [PMID 25211037]
   occurs in: ribosome (part of postsynapse) [PMID 25211037]